UBE2D4: pathway-derived functional interactions
Reactome functional interaction network. Organism: Homo sapiens.

UBE2D4 is functionally linked, without direction, to [same complex] RPS27A, UBA52, UBB, UBC.